Craniofacial morphogenesis enabled by mef2ca Drer
Organism: Danio rerio
Type: Gene Ontology causal activity model

Activities:
1. activity of mef2ca [PMID 36134886]
   is causally upstream of or within cranial skeletal system development [PMID 36134886]

Gene products: mef2ca